# STAB1
Organism: Homo sapiens
Identifier: Q9NY15
Protein name: Stabilin-1

Regulation collected from pathway and interaction resources:
1. CD59 (CD59 glycoprotein) acts on STAB1 [Cellinker; PMID 32589946]
2. CEACAM6 (Cell adhesion molecule CEACAM6) acts on STAB1 [Cellinker; PMID 32589946]
3. FOXO1 (Forkhead box protein O1) induces transcription of STAB1 [TFactS; PMID 16100571]
4. FOXO3 (Forkhead box protein O3) induces transcription of STAB1 [TFactS; PMID 16100571]
5. Binding partners, no direction known: GULP1 [ELM, InnateDB, KEGG, LMPID; PMID 20599701]

Intercellular roles and location: adhesion, cell adhesion, cell surface, intracellular, plasma membrane, plasma membrane transmembrane, receptor, transmembrane, transmembrane predicted